Hydrocortisone
Callitrichinae sp., Comparative Toxicogenomics Database, MeSH D006854

Interactions in context:
- AGT protein results in decreased abundance of Hydrocortisone (PMID 15666819)
